Reactions and enzymes of one metabolic pathway
1. ATP + 2,3-dihydroxybenzoate = diphosphate + (2,3-dihydroxybenzoyl)adenylate
   enzyme: no enzyme assigned; 2,3-dihydroxybenzoate-[aryl-carrier protein] ligase (EC 6.2.1.71) [Escherichia coli K-12 entE; Bacillus subtilis subsp. subtilis str. 168 dhbE]
   note: the first step of two-step reaction (see R12777, R01504+R12776); natural substrates
   ids: KEGG R01504; MetaCyc DHBAMPLIG-RXN; BRENDA BR53292
2. L-lysine + ATP + H+ = (L-lysyl)adenylate + diphosphate
   enzyme: no enzyme assigned
   note: natural substrates
   ids: MetaCyc RXN-22679
3. myxochelin A + NADP+ = myxochelin aldehyde intermediate + NADPH + H+
   enzyme:  (EC 1.1.1)
   note: natural substrates, generic
   ids: MetaCyc RXN-23314
4. myxochelin aldehyde intermediate + L-glutamate = myxochelin B + 2-oxoglutarate + H+
   enzyme:  (EC 2.6.1)
   note: natural substrates, generic
   ids: MetaCyc RXN-23315
5. (2,3-dihydroxybenzoyl)adenylate + holo-[MxcF aryl-carrier protein] = 2,3-dihydroxybenzoyl-[MxcF aryl-carrier protein] + AMP + H+
   enzyme: no enzyme assigned
   note: natural substrates, generic, protein
   ids: MetaCyc RXN-23310
6. (L-lysyl)adenylate + holo-[MxcG non-ribosomal peptide synthase] = L-lysyl-[MxcG non-ribosomal peptide synthase] + AMP + H+
   enzyme: no enzyme assigned
   note: natural substrates, generic, protein
   ids: MetaCyc RXN-23308
7. 2,3-dihydroxybenzoyl-[MxcF aryl-carrier protein] + N6-(2,3-dihydsroxybenzoyl)-L-lysyl-[MxcG non-ribosomal peptide synthase] = N1,N6-(di-2,3-dihydroxybenzoyl)-L-lysyl-[MxcG non-ribosomal peptide synthase] + holo-[MxcF aryl-carrier protein] + H+
   enzyme: no enzyme assigned
   note: natural substrates, generic, protein
   ids: MetaCyc RXN-23312
8. 2,3-dihydroxybenzoyl-[MxcF aryl-carrier protein] + L-lysyl-[MxcG non-ribosomal peptide synthase] = N6-(2,3-dihydsroxybenzoyl)-L-lysyl-[MxcG non-ribosomal peptide synthase] + holo-[MxcF aryl-carrier protein] + H+
   enzyme: no enzyme assigned
   note: natural substrates, generic, protein
   ids: MetaCyc RXN-23316
9. N1,N6-(di-2,3-dihydroxybenzoyl)-L-lysyl-[MxcG non-ribosomal peptide synthase] + NADPH + H+ = myxochelin aldehyde intermediate + holo-[MxcG non-ribosomal peptide synthase] + NADP+
   enzyme: no enzyme assigned
   note: natural substrates, generic, protein
   ids: MetaCyc RXN-23313
Gene names in square brackets are Swiss-Prot proteins with that EC number.

Pathway: myxochelin A and B biosynthesis (MetaCyc pathway; reactions matched in BKMS-react)